sintGEM: Reactions with no subsystem (part 11 of 12)
Organism: Sungouiella intermedia
1939 reactions and 441 genes.

- D-glucose 6-phosphate [extracellular] ⇌ D-glucose 6-phosphate [cytoplasm]. D-glucose 6-phosphate transport, no gene assigned. NOTES: added after the Biolog update (PR #149); bigg:EX_g6p_e;D-glucose 6-phosphate_P Source
- H2O + Isomaltose ⇌ D-glucose + alpha-D-Glucose in the cytoplasm. Isomaltose 6-alpha-D-glucanohydrolase (EC 3.2.1.10), encoded by YOL157C [Seq_4728] or YOL157C [Seq_758]. NOTES: added after new annotation (PR #142)
- 2 H2O + Dextrin ⇌ 2 D-glucose in the cytoplasm. Dextrin 6-alpha-D-glucanohydrolase (EC 3.2.1.10), encoded by YOL157C [Seq_4728] or YOL157C [Seq_758]. NOTES: added after new annotation (PR #142)
- H2O + methyl alpha-D-glucopyranoside ⇌ D-glucose + methanol in the cytoplasm. beta-glucosidase (methyl-alpha-D-glucoside) (EC 3.2.1.21), no gene assigned. NOTES: added after the Biolog update (PR #149); seed:rxn09978;methyl alpha-D-glucopyranoside_C Source
- H2O + beta-cellobiose ⇌ 2 D-glucose in the cytoplasm. cellobiose glucohydrolase (EC 3.2.1.21, 3.2.1.25, 3.2.1.74), encoded by Seq_1204 or Seq_1370 or Seq_2990 or Seq_3712 or Seq_3884 or Seq_4552 or Seq_623.
- D-galactose + D-glucose ⇌ H2O + lactose in the cytoplasm. Lactose galactohydrolase (EC 3.2.1.108, 3.2.1.23), encoded by Seq_1122.
- H2O + lactose ⇌ D-galactose + alpha-D-Glucose in the cytoplasm. Lactose galactohydrolase (EC 3.2.1.108, 3.2.1.23), encoded by Seq_1122.
- D-galactose [cytoplasm] ⇌ D-galactose [vacuole]. Probable metabolite transport protein YBR241C, encoded by YBR241C [Seq_4006]. NOTES: added after new annotation (PR #142)
- D-galactose ⇌ alpha-D-Galactose in the cytoplasm. galactose mutarotase, encoded by YBR019C [Seq_2479] or YBR019C [Seq_3332].
- ATP + alpha-D-Galactose → ADP + alpha-D-galactose 1-phosphate + H+ in the cytoplasm. ATP:alpha-D-galactose 1-phosphotransferase, encoded by YBR020W [Seq_1935] or YBR020W [Seq_4294]. NOTES: added after new annotation (PR #142)
- D-galactose + NADPH → NADP(+) + galactitol in the cytoplasm. aldose reductase (NAPDH), encoded by xyl1 [XYL1] or xyl1_2 [XYL1_2] or xyl1_3 [XYL1_3].
- NAD + galactitol ⇌ H+ + NADH + L-xylo-3-hexulose in the cytoplasm. MNXR117337 (EC 1.1.1.12), encoded by Seq_2552. ECNumbers:1.1.1;1.1.1.12
- H+ [cytoplasm] + galactitol [cytoplasm] ⇌ H+ [extracellular] + galactitol [extracellular]. TRANS-RXNAVI-26524.ce.brachyexp.GALACTITOL_GALACTITOL, no gene assigned. NOTES: added after Gapfilling;
- NAD + galactitol → H+ + NADH + D-tagatose in the cytoplasm. galactitol dehydrogenase, encoded by YMR226C [Seq_2272].
- ATP + D-tagatose → ADP + H+ + D-tagatofuranose 6-phosphate in the cytoplasm. ATP:D-tagatose 6-phosphotransferase (EC 2.7.1.101), no gene assigned. NOTES: added after the Biolog update (PR #149); seed:rxn02094;D-tagatose_C Source
- D-tagatose [extracellular] ⇌ D-tagatose [cytoplasm]. D-tagatose uptake via diffusion, encoded by YHR096C [Seq_1183] or YHR096C [Seq_4936]. NOTES: added after the Biolog update (PR #149); bigg:TAGAT_Dt;D-tagatose_C Source
- D-galactose + NADH → NAD + galactitol in the cytoplasm. aldose reductase (NADH), encoded by xyl1_2 [XYL1_2].
- ATP + alpha-D-Glucose → ADP + H+ + alpha-D-Glucose 6-phosphate in the cytoplasm. ATP:alpha-D-glucose 6-phosphotransferase (EC 2.7.1.1), encoded by YLR446W [Seq_1160]. NOTES: added after new annotation (PR #142)
- alpha-D-Glucose 6-phosphate ⇌ beta-D-Glucose 6-phosphate in the cytoplasm. alpha-D-Glucose 6-phosphate ketol-isomerase (EC 5.1.3.15), encoded by YMR099C [Seq_4395]. NOTES: added after new annotation (PR #142)
- H2O + Starch ⇌ 2 alpha-D-Glucose in the cytoplasm. Oligo-1,6-glucosidase IMA2 (EC 3.2.1.10) (Alpha-glucosidase) (Isomaltase 2), encoded by YOL157C [Seq_4728] or YOL157C [Seq_758]. NOTES: added after new annotation (PR #142)
- H+ [cytoplasm] + lactose [cytoplasm] ⇌ H+ [extracellular] + lactose [extracellular]. TRANS-RXN-24.cp, no gene assigned. NOTES: added after Gapfilling;
- methanol [cytoplasm] ⇌ methanol [extracellular]. Methanol diffusion, no gene assigned. NOTES: added after the Biolog update (PR #149); rhea:34871;methyl alpha-D-glucopyranoside_C Source
- 4a-Hydroxytetrahydrobiopterin ⇌ H2O + Dihydrobiopterin in the mitochondrion. 4a-hydroxytetrahydrobiopterin hydro-lyase (EC 4.2.1.96), encoded by YHL018W [Seq_658]. NOTES: added after new annotation (PR #142)
- 2 H+ + 2 superoxide ⇌ hydrogen peroxide + oxygen in the mitochondrion. superoxide:superoxide oxidoreductase (EC 1.15.1.1), encoded by YHR008C [Seq_2414]. NOTES: added after new annotation (PR #142)
- H2O + 2-deoxy-D-glucose 6-phosphate ⇌ phosphate + 2-deoxy-D-glucose in the cytoplasm. 2-Deoxy-D-glucose 6-phosphate phosphohydrolase (EC 3.1.3.68), encoded by YIL053W [Seq_4348] or YIL053W [Seq_538]. NOTES: added after new annotation (PR #142)
- Zn(2+) [mitochondrion] ⇌ Zn(2+) [vacuole]. Zinc transporter YKE4, encoded by YMR243C [Seq_2136]. NOTES: added after new annotation (PR #142)
- NADH + 2 Ferricytochrome b5 ⇌ H+ + NAD + 2 Ferrocytochrome b5 in the endoplasmic reticulum. NADH:ferricytochrome-b5 oxidoreductase (EC 1.6.2.2), encoded by YIL043C [Seq_1719] or YML125C [Seq_4582]. NOTES: added after new annotation (PR #142)
- NADH + 2 Ferricytochrome b5 ⇌ H+ + NAD + 2 Ferrocytochrome b5 in the mitochondrion. NADH-cytochrome b5 reductase 1 (EC 1.6.2.2) (Microsomal cytochrome b reductase) (P35), encoded by YIL043C [Seq_1719] or YKL150W [Seq_3089] or YML125C [Seq_4582]. NOTES: added after new annotation (PR #142)
- H2O + 4-nitrophenyl phosphate ⇌ H+ + phosphate + 4-nitrophenol in the cytoplasm. 4-nitrophenyl phosphate phosphohydrolase (EC 3.1.3.41), encoded by YDL236W [Seq_5038]. NOTES: added after new annotation (PR #142)
- H2O + 3-hydroxy-2-methylpropanoyl-CoA ⇌ CoA + H+ + 3-hydroxy-2-methylpropanoate in the mitochondrion. 3-Hydroxy-2-methylpropanoyl-CoA hydrolase (EC 3.1.2.4), encoded by YDR036C [Seq_3376]. NOTES: added after new annotation (PR #142)
- ATP [cytoplasm] + H2O [cytoplasm] + sodium [cytoplasm] → ADP [cytoplasm] + H+ [cytoplasm] + phosphate [cytoplasm] + sodium [extracellular]. Sodium transport ATPase 5 (EC 3.6.3.7), encoded by YDR040C [Seq_1297] or YDR040C [Seq_4526]. NOTES: added after new annotation (PR #142)
- ATP [cytoplasm] + H2O [cytoplasm] + sterols [extracellular] ⇌ ADP [cytoplasm] + H+ [cytoplasm] + phosphate [cytoplasm] + sterols [cytoplasm]. Broad-range acid phosphatase DET1 (EC 3.1.3.-) (Decreased ergosterol transport protein 1), encoded by YDR051C [Seq_2371] or YOL075C [Seq_5108]. NOTES: added after new annotation (PR #142)
- H2O + 2-Phenylacetamide ⇌ ammonium + phenylacetic acid in the cytoplasm. 2-phenylacetamide amidohydrolase (EC 3.5.1.4), encoded by YDR242W [Seq_3858]. NOTES: added after new annotation (PR #142)
- H+ + phenylacetic acid → 4-hydroxyphenyl acetate in the cytoplasm. R06790, no gene assigned. NOTES: metabolites observed in metabolomics data (PR #156)
- H2O + (Indol-3-yl)acetamide ⇌ ammonium + indole-3-acetate in the cytoplasm. Indole-3-acetamide amidohydrolase (EC 3.5.1.4), encoded by YDR242W [Seq_3858]. NOTES: added after new annotation (PR #142)
- indole-3-acetate [cytoplasm] ⇌ indole-3-acetate [mitochondrion]. indole-3-acetate transport, no gene assigned.
- H2O + Monocarboxylic acid amide ⇌ ammonium + Carboxylate in the cytoplasm. Monocarboxylic acid amide amidohydrolase (EC 3.5.1.4), encoded by YDR242W [Seq_3858]. NOTES: added after new annotation (PR #142)
- ammonium + Acrylic acid ⇌ H2O + Acrylamide in the cytoplasm. Probable amidase (EC 3.5.1.4), encoded by YDR242W [Seq_3858]. NOTES: added after new annotation (PR #142)
- H2O + Benzamide ⇌ ammonium + Benzoate in the cytoplasm. Acylamide aminohydrolase (EC 3.5.1.4), encoded by YDR242W [Seq_3858]. NOTES: added after new annotation (PR #142)
- GDP-alpha-D-mannose + G00003 ⇌ H+ + GDP + G00004 in the endoplasmic reticulum. Alpha-1,3/1,6-mannosyltransferase ALG2 (EC 2.4.1.132) (EC 2.4.1.257) (Asparagine-linked glycosylation protein 2) (GDP-Man:Man(1)GlcNAc(2)-PP-Dol alpha-1,3-mannosyltransferase) (GDP-Man:Man(1)GlcNAc(2)-PP-dolichol mannosyltransferase) (GDP-Man:Man(2)GlcNAc(2)-PP-Dol alpha-1,6-mannosyltransferase), encoded by YGL065C [Seq_77]. NOTES: added after new annotation (PR #142)
- GDP-alpha-D-mannose + G00004 ⇌ H+ + GDP + G00005 in the endoplasmic reticulum. GDP-D-mannose:D-Man-alpha-(1->3)-D-Man-beta-(1->4)-D-GlcNAc-beta-(1->4)-D-GlcNAc-diphosphodolichol alpha-6-mannosyltransferase (EC 2.4.1.132, 2.4.1.257), encoded by YGL065C [Seq_77]. NOTES: added after new annotation (PR #142)
- 2 GDP-alpha-D-mannose + G00005 ⇌ 2 H+ + 2 GDP + G10526 in the endoplasmic reticulum. GDP-mannose:glycolipid 1,2-alpha-D-mannosyltransferase (EC 2.4.1.131), encoded by YNL048W [Seq_1196]. NOTES: added after new annotation (PR #142)
- 2 GDP-alpha-D-mannose + G10526 ⇌ 2 H+ + 2 GDP + G00006 in the endoplasmic reticulum. GDP-mannose:glycolipid 1,2-alpha-D-mannosyltransferase (EC 2.4.1.131), encoded by YNL048W [Seq_1196]. NOTES: added after new annotation (PR #142)
- H2O + 2-O-(6-phospho-alpha-D-mannosyl)-D-glycerate → D-mannose 6-phosphate + D-Glycerate in the vacuole. 2-O-(6-phospho-alpha-D-mannosyl)-D-glycerate 6-phosphomannohydrolase (EC 3.2.1.24), encoded by YGL156W [Seq_4225]. NOTES: added after new annotation (PR #142)
- D-mannose 6-phosphate [cytoplasm] ⇌ D-mannose 6-phosphate [vacuole]. D-mannose 6-phosphate transport, no gene assigned. NOTES: added after Gapfilling (PR #185); MNXR101385
- H2O + alpha-D-mannoside → alpha-D-mannopyranose + non glycosylated sugar acceptor in the vacuole. Alpha-mannosidase (EC 3.2.1.24) (Alpha-D-mannoside mannohydrolase), encoded by YGL156W [Seq_4225]. NOTES: added after new annotation (PR #142)
- NADH + 2 oxygen + 2 nitric oxide → H+ + NAD + 2 nitrate in the cytoplasm. nitric oxide, NADPH2:oxygen oxidoreductase (EC 1.14.12.17), encoded by YGR234W [Seq_376]. NOTES: added after new annotation (PR #142)
- nitrate [cytoplasm] ⇌ nitrate [extracellular]. nitrate transport via diffusion (extracellular to periplasm), no gene assigned. NOTES: added after Gapfilling;
- NADPH + 2 oxygen + 2 nitric oxide → H+ + NADP(+) + 2 nitrate in the cytoplasm. Flavohemoprotein (EC 1.14.12.17) (Flavohemoglobin) (Hemoglobin-like protein) (Nitric oxide dioxygenase) (NO oxygenase) (NOD), encoded by YGR234W [Seq_376]. NOTES: added after new annotation (PR #142)
- ATP + H+ + (R)-Lipoate → diphosphate + Lipoyl-AMP in the cytoplasm. Putative lipoate-protein ligase A (EC 6.3.1.20) (Altered inheritance rate of mitochondria protein 22), encoded by YJL046W [Seq_3666]. NOTES: added after new annotation (PR #142)
- ATP + (R)-Lipoate + Apoprotein → AMP + diphosphate + Protein N6-(lipoyl)lysine in the cytoplasm. [lipoyl-carrier protein]-L-lysine:lipoate ligase (AMP-forming) (EC 6.3.1.20), encoded by YJL046W [Seq_3666]. NOTES: added after new annotation (PR #142)
- fumarate + H+ + NADH → NAD + succinate in the mitochondrion. succinate:NAD+ oxidoreductase (EC 1.3.1.6), encoded by YJR051W [Seq_165] or YJR051W [Seq_5277]. NOTES: added after new annotation (PR #142)
- H2O + ribonucleoside 5'-triphosphate → diphosphate + H+ + ribonucleoside 5'-phosphate in the cytoplasm. nucleoside-triphosphate diphosphohydrolase (EC 3.6.1.9), encoded by YJR069C [Seq_3389]. NOTES: added after new annotation (PR #142)
- H2O + 2'-deoxyribonucleoside 5'-triphosphate ⇌ diphosphate + H+ + 2'-deoxyribonucleoside 5'-phosphate in the cytoplasm. Inosine triphosphate pyrophosphatase (ITPase) (Inosine triphosphatase) (EC 3.6.1.9) (Hydroxylaminopurine sensitivity protein 1) (Non-canonical purine NTP pyrophosphatase) (Non-standard purine NTP pyrophosphatase) (Nucleoside-triphosphate diphosphatase) (Nucleoside-triphosphate pyrophosphatase) (NTPase), encoded by YJR069C [Seq_3389]. NOTES: added after new annotation (PR #142)
- 2 H+ + 2 superoxide ⇌ hydrogen peroxide + oxygen in the cytoplasm. superoxide:superoxide oxidoreductase (EC 1.15.1.1), encoded by YJR104C [Seq_3030]. NOTES: added after new annotation (PR #142)
- FMNH2 + oxygen + Ethylnitronate → acetaldehyde + FMN + 2 H+ + H2O + Nitrite in the cytoplasm. ethylnitronate:oxygen 2-oxidoreductase (nitrite-forming) (EC 1.13.12.16), encoded by YJR149W [Seq_1952]. NOTES: added after new annotation (PR #142)
- ammonium + ATP + Peptide diphthine → AMP + diphosphate + H+ + Peptide diphthamide in the cytoplasm. diphthine:ammonia ligase (AMP-forming) (EC 6.3.1.14), encoded by YLR143W [Seq_138]. NOTES: added after new annotation (PR #142)
- H+ + H2O + 8-oxo-dGTP ⇌ diphosphate + 8-oxo-dGMP in the peroxisome. 8-oxo-dGTP diphosphohydrolase (EC 3.6.1.55), encoded by YLR151C [Seq_387]. NOTES: added after new annotation (PR #142)
- ATP + beta-D-Glucose → ADP + H+ + beta-D-Glucose 6-phosphate in the cytoplasm. ATP:beta-D-glucose 6-phosphotransferase (EC 2.7.1.1), encoded by YLR446W [Seq_1160]. NOTES: added after new annotation (PR #142)
- ATP + beta-D-Fructose → ADP + H+ + beta-D-Fructose 6-phosphate in the cytoplasm. ATP:D-fructose 6-phosphotransferase (EC 2.7.1.1), encoded by YLR446W [Seq_1160]. NOTES: added after new annotation (PR #142)
- D-glyceraldehyde + H2O + NAD ⇌ 2 H+ + NADH + D-Glycerate in the cytoplasm. D-Glyceraldehyde:NAD+ oxidoreductase (EC 1.2.1.3), encoded by YMR110C [Seq_5250]. NOTES: added after new annotation (PR #142)
- H2O + indol-3-ylacetaldehyde + NAD → 2 H+ + indole-3-acetate + NADH in the cytoplasm. Indole-3-acetaldehyde:NAD+ oxidoreductase (EC 1.2.1.3), encoded by YMR110C [Seq_5250]. NOTES: added after new annotation (PR #142)
- H2O + NAD + 2-Propynal ⇌ 2 H+ + NADH + Propynoate in the cytoplasm. 2-Propyn-1-al:NAD+ oxidoreductase (EC 1.2.1.3), encoded by YMR110C [Seq_5250]. NOTES: added after new annotation (PR #142)
- 2 H2O + NAD + D-Glucuronolactone ⇌ 3 H+ + NADH + D-Glucarate in the cytoplasm. D-Glucuronolactone:NAD+ oxidoreductase (EC 1.2.1.3), encoded by YMR110C [Seq_5250]. NOTES: added after new annotation (PR #142)
- H2O + NAD + 4-Trimethylammoniobutanal ⇌ H+ + NADH + 4-Trimethylammoniobutanoate in the cytoplasm. 4-Trimethylammoniobutanal:NAD+ 1-oxidoreductase; 4-Trimethylammoniobutanal:NAD+ oxidoreductase (EC 1.2.1.3), encoded by YMR110C [Seq_5250]. NOTES: added after new annotation (PR #142)
- H2O + NAD + Imidazole-4-acetaldehyde ⇌ H+ + NADH + Imidazole-4-acetate in the cytoplasm. Imidazole acetaldehyde:NAD+ oxidoreductase (EC 1.2.1.3), encoded by YMR110C [Seq_5250]. NOTES: added after new annotation (PR #142)
- H2O + NAD + 3alpha,7alpha-Dihydroxy-5beta-cholestan-26-al ⇌ 2 H+ + NADH + 3alpha,7alpha-Dihydroxy-5beta-cholestanate in the cytoplasm. 3alpha,7alpha-Dihydroxy-5beta-cholestan-26-al:NAD+ oxidoreductase (EC 1.2.1.3), encoded by YMR110C [Seq_5250]. NOTES: added after new annotation (PR #142)
- H2O + NAD + 5-Hydroxyindoleacetaldehyde ⇌ H+ + NADH + 5-Hydroxyindoleacetate in the cytoplasm. 5-Hydroxyindoleacetaldehyde:NAD+ oxidoreductase (EC 1.2.1.3), encoded by YMR110C [Seq_5250]. NOTES: added after new annotation (PR #142)
- H2O + NAD + N4-Acetylaminobutanal ⇌ 2 H+ + NADH + 4-Acetamidobutanoate in the cytoplasm. N4-Acetylaminobutanal:NAD+ oxidoreductase (EC 1.2.1.3), encoded by YMR110C [Seq_5250]. NOTES: added after new annotation (PR #142)
- H2O + trans-3-Chloroallyl aldehyde ⇌ 2 H+ + trans-3-Chloroacrylic acid in the cytoplasm. Fatty aldehyde dehydrogenase HFD1 (EC 1.2.1.3), encoded by YMR110C [Seq_5250]. NOTES: added after new annotation (PR #142)
- H2O + cis-3-Chloroallyl aldehyde ⇌ 2 H+ + cis-3-Chloroacrylic acid in the cytoplasm. Fatty aldehyde dehydrogenase HFD1 (EC 1.2.1.3), encoded by YMR110C [Seq_5250]. NOTES: added after new annotation (PR #142)
- H2O + NAD + Chloroacetaldehyde ⇌ H+ + NADH + Chloroacetic acid in the cytoplasm. Chloroacetaldehyde:NAD+ oxidoreductase (EC 1.2.1.3), encoded by YMR110C [Seq_5250]. NOTES: added after new annotation (PR #142)
- H2O + NAD + Perillyl aldehyde ⇌ H+ + NADH + Perillic acid in the cytoplasm. Aldehyde:NAD+ oxidoreductase (EC 1.2.1.3), encoded by YMR110C [Seq_5250]. NOTES: added after new annotation (PR #142)
- H2O [endoplasmic reticulum membrane] + ATP [endoplasmic reticulum membrane] + phospholipid [endoplasmic reticulum membrane] → H+ [endoplasmic reticulum membrane] + phosphate [endoplasmic reticulum membrane] + phospholipid [Golgi membrane] + ADP [endoplasmic reticulum membrane]. Probable phospholipid-transporting ATPase DNF3 (EC 3.6.3.1) (Aminophospholipid translocase) (APT) (Phospholipid translocase) (PLT), encoded by YMR162C [Seq_1269]. NOTES: added after new annotation (PR #142)
- H2O + 1-oleoyl-sn-glycerol → glycerol + H+ + oleate in the cytoplasm. Putative esterase YMR210W (EC 3.1.1.-), encoded by YMR210W [Seq_1883]. NOTES: added after new annotation (PR #142)
- S-sulfanyl-[L-cysteine desulfurase] + [disordered-form [Fe-S] cluster scaffold protein] → S-sulfanyl-[cysteine desulfurase]-[disordered-form scaffold protein] complex in the mitochondrion. Iron sulfur cluster assembly protein 2, mitochondrial (Iron sulfur cluster scaffold protein 2), encoded by YPL135W [Seq_5311]. NOTES: added after new annotation (PR #142)
- chitin + H2O ⇌ N-Acetyl-D-glucosamine in the cytoplasm. [1,4-(N-Acetyl-beta-D-glucosaminyl)]n glycanohydrolase (EC 3.2.1.14), encoded by YLR286C [Seq_1743] or YDR371W [Seq_5124] or YLR286C [Seq_927]. NOTES: added after new annotation (PR #142)
- H2O + polyphosphate ⇌ H+ + 2 phosphate in the cytoplasm. Polyphosphate phosphohydrolase (EC 3.6.1.10, 3.6.1.-, 3.6.1.11), encoded by YHR201C [Seq_4140] or YDR452W [Seq_4380]. NOTES: added after new annotation (PR #142)
- ATP [mitochondrion] + H2O [mitochondrion] + porphyrin [mitochondrion] ⇌ ADP [mitochondrion] + H+ [mitochondrion] + phosphate [mitochondrion] + porphyrin [cytoplasm]. Iron-sulfur clusters transporter ATM1, mitochondrial, encoded by YMR301C [Seq_2495]. NOTES: added after new annotation (PR #142)
- UDP-N-acetyl-alpha-D-glucosamine [endoplasmic reticulum] ⇌ UDP-N-acetyl-alpha-D-glucosamine [Golgi]. UDP-N-acetylglucosamine transporter YEA4, encoded by YEL004W [Seq_3123]. NOTES: added after new annotation (PR #142)
- UDP-N-acetyl-alpha-D-glucosamine [cytoplasm] ⇌ UDP-N-acetyl-alpha-D-glucosamine [Golgi]. UDP-N-acetyl-alpha-D-glucosamine transport, no gene assigned. NOTES: added after Gapfilling (PR #185); MNXR105021
- glycerol 2-phosphate(2-) [extracellular] ⇌ glycerol 2-phosphate(2-) [cytoplasm]. glycerol 2-phosphate(2-) transport, no gene assigned. NOTES: added after the Biolog update (PR #149); bigg:EX_glyc2p_e;glycerol 2-phosphate(2-)_P Source
- H2O + glycerol 2-phosphate(2-) → glycerol + phosphate in the cytoplasm. Glycerol-2-phosphate phosphohydrolase (EC 3.1.3.19), no gene assigned. NOTES: added after the Biolog update (PR #149); rhea:13105;glycerol 2-phosphate(2-)_P Source
- H+ [extracellular] + O-phospho-L-threonine [extracellular] ⇌ H+ [cytoplasm] + O-phospho-L-threonine [cytoplasm]. L-Threonine phosphate transport in via proton symport, no gene assigned. NOTES: added after the Biolog update (PR #149); seed:rxn11407;O-phospho-L-threonine_P Source
- H2O + O-phospho-L-threonine → L-threonine + phosphate in the cytoplasm. acid phosphatase / phosphotransferase (EC 3.1.3.-), no gene assigned. NOTES: added after the Biolog update (PR #149); rhea:30579;O-phospho-L-threonine_P Source
- H+ [extracellular] + guanosine 2'-monophosphate [extracellular] ⇌ H+ [cytoplasm] + guanosine 2'-monophosphate [cytoplasm]. Guanosine transport via proton symport, no gene assigned. NOTES: added after the Biolog update (PR #149); guanosine 2'-monophosphate_P Source
- H2O + guanosine 2'-monophosphate → guanosine + phosphate in the cytoplasm. alkaline phosphatase (EC 3.1.3.-), no gene assigned. NOTES: added after the Biolog update (PR #149); metacyc:RXN-14512;guanosine 2'-monophosphate_P Source
- H+ [extracellular] + 3'-GMP [extracellular] ⇌ H+ [cytoplasm] + 3'-GMP [cytoplasm]. Guanosine transport via proton symport(for 3'-GMP), no gene assigned. NOTES: added after the Biolog update (PR #149); 3'-GMP_P Source
- H2O + 3'-GMP → guanosine + phosphate in the cytoplasm. Guanosine 3'-phosphate phosphohydrolase (EC 3.1.3.6), no gene assigned. NOTES: added after the Biolog update (PR #149); rhea:27862;3'-GMP_P Source
- H+ [extracellular] + 2-phosphoglycolate [extracellular] ⇌ H+ [cytoplasm] + 2-phosphoglycolate [cytoplasm]. 2-Phosphoglycolate transport in/out via proton symport, no gene assigned. NOTES: added after the Biolog update (PR #149); seed:rxn05473;2-phosphoglycolate_P Source
- H2O + 2-phosphoglycolate → phosphate + glycolate in the cytoplasm. 2-phosphoglycolate phosphohydrolase (EC 3.1.3.18), encoded by Seq_3350. NOTES: added after the Biolog update (PR #149); rhea:14369;2-phosphoglycolate_P Source
- cysteamine S-phosphate [extracellular] ⇌ cysteamine S-phosphate [cytoplasm]. cysteamine S-phosphate transport via proton symport, no gene assigned. NOTES: added after the Biolog update (PR #149); cysteamine S-phosphate_P Source
- H2O + cysteamine S-phosphate → phosphate + cysteamine in the cytoplasm. alkaline phosphatase (EC 3.1.3.-), no gene assigned. NOTES: added after the Biolog update (PR #149); rhea:37251;cysteamine S-phosphate_P Source
- oxygen + cysteamine → H+ + hypotaurine in the cytoplasm. Cysteamine:oxygen oxidoreductase (EC 1.13.11.19), no gene assigned. NOTES: added after the Biolog update (PR #149); rhea:14409;cysteamine S-phosphate_P Source
- H2O + NAD + hypotaurine → H+ + NADH + taurine in the cytoplasm. hypotaurine:NAD+ oxidoreductase (EC 1.8.1.3), no gene assigned. NOTES: added after the Biolog update (PR #149); rhea:17385;cysteamine S-phosphate_P Source
- taurine [cytoplasm] ⇌ taurine [extracellular]. taurine transport, no gene assigned. PMID 8293962.
- H+ [extracellular] + cysteamine [extracellular] ⇌ H+ [cytoplasm] + cysteamine [cytoplasm]. Cysteamine transport via proton antiport, no gene assigned. NOTES: added after the Biolog update (PR #149); seed:rxn12622;cysteamine S-phosphate_P Source
- H+ [extracellular] + uridine 2'-phosphate [extracellular] ⇌ H+ [cytoplasm] + uridine 2'-phosphate [cytoplasm]. Uridine 2'-phosphate transport in via proton symport, no gene assigned. NOTES: added after the Biolog update (PR #149); seed:rxn11403;uridine 2'-phosphate_P Source
- H2O + uridine 2'-phosphate → phosphate + uridine in the cytoplasm. alkaline phosphatase (EC 3.1.3.-), no gene assigned. NOTES: added after the Biolog update (PR #149); rhea:37355;uridine 2'-phosphate_P Source
- H+ [extracellular] + 3'-UMP [extracellular] ⇌ H+ [cytoplasm] + 3'-UMP [cytoplasm]. 3'-UMP transport in via proton symport, no gene assigned. NOTES: added after the Biolog update (PR #149); seed:rxn05480;3'-UMP_P Source
- H2O + 3'-UMP → phosphate + uridine in the cytoplasm. Uridine 3'-monophosphate phosphohydrolase (EC 3.1.3.6), no gene assigned. NOTES: added after the Biolog update (PR #149); rhea:27890;3'-UMP_P Source
- H+ [extracellular] + Gly-Met [extracellular] ⇌ H+ [cytoplasm] + Gly-Met [cytoplasm]. Gly-Met transport via proton symport, encoded by YKR093W [Seq_1096] or YKR093W [Seq_1267] or YJR152W [Seq_1784] or YKR093W [Seq_2862] or YKR093W [Seq_3578] or YJR152W [Seq_5359]. NOTES: added after the Biolog update (PR #149); seed:rxn12552;Gly-Met_N Source
- H+ [cytoplasm] + Gly-Met [cytoplasm] ⇌ H+ [vacuole] + Gly-Met [vacuole]. Gly-Met transport via proton symport, no gene assigned. NOTES: added after the Biolog update (PR #149); seed:rxn12552;Gly-Met_N Source
- H2O + Gly-Met → L-methionine + L-glycine in the vacuole. dipeptidase (EC 3.4.13.18), no gene assigned. NOTES: added after the Biolog update (PR #149); rhea:37323;Gly-Met_N Source
- H+ [extracellular] + N-phosphocreatine [extracellular] ⇌ H+ [cytoplasm] + N-phosphocreatine [cytoplasm]. N-phosphocreatine transport, no gene assigned. NOTES: added after the Biolog update (PR #149); N-phosphocreatine_P Source
- N-phosphocreatine → phosphate + creatinine in the cytoplasm. R07420, no gene assigned. NOTES: added after the Biolog update (PR #149); seed:rxn05129;N-phosphocreatine_P Source
- H+ [extracellular] + creatinine [extracellular] ⇌ H+ [cytoplasm] + creatinine [cytoplasm]. creatinine transport, no gene assigned. NOTES: added after the Biolog update (PR #149); N-phosphocreatine_P Source
- H+ [extracellular] + N(omega)-phospho-L-arginine [extracellular] ⇌ H+ [cytoplasm] + N(omega)-phospho-L-arginine [cytoplasm]. L-arginine phosphate transport in/out via proton symport, no gene assigned. NOTES: added after the Biolog update (PR #149); seed:rxn05502;N(omega)-phospho-L-arginine_P Source
- H+ [extracellular] + triphosphate [extracellular] ⇌ H+ [cytoplasm] + triphosphate [cytoplasm]. Tripolyphosphate transport in via proton symport, no gene assigned. NOTES: added after the Biolog update (PR #149); seed:rxn05717;triphosphate_P Source
- H2O + triphosphate → diphosphate + phosphate in the cytoplasm. Triphosphate phosphohydrolase (EC 3.6.1.25), encoded by YHR201C [Seq_4140] or YDR452W [Seq_4380]. NOTES: added after the Biolog update (PR #149); rhea:14157;triphosphate_P Source
- H+ [extracellular] + cytidine 2'-phosphate [extracellular] ⇌ H+ [cytoplasm] + cytidine 2'-phosphate [cytoplasm]. Cytidine- 2'- Monophosphate transport in via proton symport, no gene assigned. NOTES: added after the Biolog update (PR #149); seed:rxn05724;cytidine 2'-phosphate_P Source
- H2O + cytidine 2'-phosphate → cytidine + phosphate in the cytoplasm. alkaline phosphatase (EC 3.1.3.-), no gene assigned. NOTES: added after the Biolog update (PR #149); rhea:37351;cytidine 2'-phosphate_P Source
- H+ [extracellular] + 2',3'-cyclic UMP [extracellular] ⇌ H+ [cytoplasm] + 2',3'-cyclic UMP [cytoplasm]. 2',3'-Cyclic UMP transport in via proton symport, no gene assigned. NOTES: added after the Biolog update (PR #149); seed:rxn11402;2',3'-cyclic UMP_P Source
- H2O + 2',3'-cyclic UMP → H+ + uridine 2'-phosphate in the cytoplasm. cyclic phosphodiesterase (EC 3.1.4.37), no gene assigned. NOTES: added after the Biolog update (PR #149); rhea:37239;2',3'-cyclic UMP_P Source
- 3'-AMP [extracellular] ⇌ 3'-AMP [cytoplasm]. 3AMP transport via diffusion (extracellular to periplasm), no gene assigned. NOTES: added after the Biolog update (PR #149); seed:rxn07973;3'-AMP_P Source
- H2O + 3'-AMP → adenosine + phosphate in the cytoplasm. adenosine 3'-phosphate phosphohydrolase (EC 3.1.3.6), no gene assigned. NOTES: added after the Biolog update (PR #149); rhea:27898;3'-AMP_P Source
- H+ [extracellular] + 6-O-alpha-D-glucopyranosyl-D-fructofuranose [extracellular] ⇌ H+ [cytoplasm] + 6-O-alpha-D-glucopyranosyl-D-fructofuranose [cytoplasm]. Palatinose transport in via proton symport, no gene assigned. NOTES: added after the Biolog update (PR #149); seed:rxn05629;6-O-alpha-D-glucopyranosyl-D-fructofuranose_C Source
- H2O + 6-O-alpha-D-glucopyranosyl-D-fructofuranose → D-fructose + D-glucose in the cytoplasm. alpha-glucosidase (EC 3.2.1.20), no gene assigned. NOTES: added after the Biolog update (PR #149); sabiork:11700;6-O-alpha-D-glucopyranosyl-D-fructofuranose_C Source
- H+ [extracellular] + N-acetyl-L-cysteine [extracellular] ⇌ H+ [cytoplasm] + N-acetyl-L-cysteine [cytoplasm]. Acetylcysteine transport via proton symport, no gene assigned. NOTES: added after the Biolog update (PR #149); seed:rxn12528;N-acetyl-L-cysteine_S Source
- tetrathionate [extracellular] ⇌ tetrathionate [cytoplasm]. etrathionate transport via diffusion, no gene assigned. NOTES: added after the Biolog update (PR #149); bigg:TETtex;tetrathionate_S Source
- 2 ferricytochrome c [mitochondrion] + tetrathionate [cytoplasm] ⇌ 2 ferrocytochrome c [mitochondrion] + 2 thiosulfate [cytoplasm]. thiosulfate:ferricytochrome-c oxidoreductase (EC 1.8.2.2), no gene assigned. NOTES: added after the Biolog update (PR #149); R00029;tetrathionate_S Source
- ferrocytochrome c [mitochondrion] + 2.295 H+ [mitochondrion] + 0.25 oxygen [mitochondrion] → ferricytochrome c [mitochondrion] + 1.1475 H+ [cytoplasm] + 0.5 H2O [mitochondrion]. ferrocytochrome-c:oxygen oxidoreductase (EC 1.9.3.1), encoded by (YDL067C [Seq_3106] and YGL187C [Seq_5023] and YGL191W [Seq_3105] and YHR051W [Seq_2363] and YNL052W [Seq_3854] and YLR039C [Seq_3279]) or (YDL067C [Seq_3106] and YHR116W [Seq_4011] and YDR231C [Seq_777] and YGR062C [Seq_2173] and YCR087C-A [Seq_5036] and YPL132W [Seq_1399] and YLL018C-A [Seq_218]). NOTES: added after Gapfilling;
- 2 ferricytochrome c [mitochondrion] + 2.295 H+ [mitochondrion] + ubiquinol-6 [mitochondrion] → 2 ferrocytochrome c [mitochondrion] + 4.59 H+ [cytoplasm] + ubiquinone-6 [mitochondrion]. ubiquinol:ferricytochrome c reductase (EC 1.10.2.2), encoded by YBL045C [Seq_1138] and YDR529C [Seq_4341] and YEL024W [Seq_2049] and YFR033C [Seq_4640] and YGR183C [Seq_258] and YHR001W-A [Seq_526] and YJL166W [Seq_3609] and YOR065W [Seq_4276] and YPR191W [Seq_1647]. NOTES: added after Gapfilling;
- thiosulfate [extracellular] ⇌ thiosulfate [cytoplasm]. thiosulfate transport, no gene assigned. NOTES: added after the Biolog update (PR #149); rhea:32807;thiosulfate_S Source
- thiosulfate [cytoplasm] ⇌ thiosulfate [mitochondrion]. thiosulfate transport, no gene assigned. NOTES: added after Gapfilling (PR #185); MNXR104966
- H+ [extracellular] + 5-dehydro-D-gluconate [extracellular] ⇌ H+ [cytoplasm] + 5-dehydro-D-gluconate [cytoplasm]. 5-Dehydro-D-gluconate transport via proton symport, no gene assigned. NOTES: added after the Biolog update (PR #149); rhea:28819;5-dehydro-D-gluconate_C Source
- H+ [extracellular] + Ala-Asp [extracellular] ⇌ H+ [cytoplasm] + Ala-Asp [cytoplasm]. ala-L-asp-L transport via proton symport, encoded by YKR093W [Seq_1096] or YKR093W [Seq_1267] or YJR152W [Seq_1784] or YKR093W [Seq_2862] or YKR093W [Seq_3578] or YJR152W [Seq_5359]. NOTES: added after the Biolog update (PR #149); seed:rxn12628;Ala-Asp_N Source
- H+ [cytoplasm] + Ala-Asp [cytoplasm] ⇌ H+ [vacuole] + Ala-Asp [vacuole]. ala-L-asp-L transport via proton symport, no gene assigned. NOTES: added after the Biolog update (PR #149); seed:rxn12628;Ala-Asp_N Source
- H2O + Ala-Asp → L-aspartate + L-alanine in the vacuole. dipeptidase (EC 3.4.13.18), no gene assigned. NOTES: added after the Biolog update (PR #149); rhea:37267;Ala-Asp_N Source
- H+ [vacuole] + L-aspartate [vacuole] → H+ [cytoplasm] + L-aspartate [cytoplasm]. L-aspartate transport, encoded by YBL089W [Seq_629]. PMID 11274162.
- H+ [extracellular] + 2',3'-cyclic CMP [extracellular] ⇌ H+ [cytoplasm] + 2',3'-cyclic CMP [cytoplasm]. 2',3'-Cyclic CMP transport in via proton symport, no gene assigned. NOTES: added after the Biolog update (PR #149); seed:rxn11401;2',3'-cyclic CMP_P Source
- H2O + 2',3'-cyclic CMP → H+ + cytidine 2'-phosphate in the cytoplasm. cyclic phosphodiesterase (EC 3.1.4.37), no gene assigned. NOTES: added after the Biolog update (PR #149); rhea:41956;cytidine 2'-phosphate_P Source
- H+ [extracellular] + methyl alpha-D-glucopyranoside [extracellular] ⇌ H+ [cytoplasm] + methyl alpha-D-glucopyranoside [cytoplasm]. alpha-Methyl-D-glucoside transport via proton symport, no gene assigned. NOTES: added after the Biolog update (PR #149); seed:rxn12524;methyl alpha-D-glucopyranoside_C Source
- H+ [extracellular] + Ala-Gln [extracellular] ⇌ H+ [cytoplasm] + Ala-Gln [cytoplasm]. Ala-Gln transport via proton symport, encoded by YKR093W [Seq_1096] or YKR093W [Seq_1267] or YJR152W [Seq_1784] or YKR093W [Seq_2862] or YKR093W [Seq_3578] or YJR152W [Seq_5359]. NOTES: added after the Biolog update (PR #149); seed:rxn12568;Ala-Gln_N Source
- H+ [cytoplasm] + Ala-Gln [cytoplasm] ⇌ H+ [vacuole] + Ala-Gln [vacuole]. Ala-Gln transport via proton symport, no gene assigned. NOTES: added after the Biolog update (PR #149); seed:rxn12568;Ala-Gln_N Source
- H2O + Ala-Gln → L-glutamine + L-alanine in the vacuole. cytosol nonspecific dipeptidase (EC 3.4.13.18), no gene assigned. NOTES: added after the Biolog update (PR #149); rhea:37275;Ala-Gln_N Source
- H2O + alpha-maltotriose → D-glucose + maltose in the extracellular. Maltodextrin glucosidase (maltotriose) (EC 3.2.1.20), no gene assigned. NOTES: added after the Biolog update (PR #149); seed:rxn05746;alpha-maltotriose_C Source
- H+ [extracellular] + maltose [extracellular] → H+ [cytoplasm] + maltose [cytoplasm]. maltose transport, encoded by YGR289C [Seq_3380] or YGR289C [Seq_4945]. PMID 7483839.
- H+ [extracellular] + Ala-Thr [extracellular] ⇌ H+ [cytoplasm] + Ala-Thr [cytoplasm]. Ala-Thr transport via proton symport (extracellular to cytosol), encoded by YKR093W [Seq_1096] or YKR093W [Seq_1267] or YJR152W [Seq_1784] or YKR093W [Seq_2862] or YKR093W [Seq_3578] or YJR152W [Seq_5359]. NOTES: added after the Biolog update (PR #149); Ala-Thr_N Source
- H+ [cytoplasm] + Ala-Thr [cytoplasm] ⇌ H+ [vacuole] + Ala-Thr [vacuole]. Ala-Thr transport via proton symport, no gene assigned. NOTES: added after the Biolog update (PR #149); Ala-Thr_N Source
- H2O + Ala-Thr → L-alanine + L-threonine in the vacuole. Cytosol non-specific dipeptidase (EC 3.4.13.18), no gene assigned. NOTES: added after the Biolog update (PR #149); rhea:37299;Ala-Thr_N Source
- H+ [extracellular] + Gly-Asn [extracellular] ⇌ H+ [cytoplasm] + Gly-Asn [cytoplasm]. Gly-Asn transport via proton symport (extracellular to cytosol), encoded by YKR093W [Seq_1096] or YKR093W [Seq_1267] or YJR152W [Seq_1784] or YKR093W [Seq_2862] or YKR093W [Seq_3578] or YJR152W [Seq_5359]. NOTES: added after the Biolog update (PR #149); Gly-Asn_N Source
- H+ [cytoplasm] + Gly-Asn [cytoplasm] ⇌ H+ [vacuole] + Gly-Asn [vacuole]. Gly-Asn transport via proton symport, no gene assigned. NOTES: added after the Biolog update (PR #149); Gly-Asn_N Source
- H2O + Gly-Asn → L-asparagine + L-glycine in the vacuole. Cytosol non-specific dipeptidase (EC 3.4.13.18), no gene assigned. NOTES: added after the Biolog update (PR #149); rhea:37307;Gly-Asn_N Source
- glycerol 1-phosphate [extracellular] ⇌ glycerol 1-phosphate [cytoplasm]. glycerol 1-phosphate transport, no gene assigned. NOTES: added after the Biolog update (PR #149); glycerol 1-phosphate_P Source
- H2O + glycerol 1-phosphate → glycerol + phosphate in the cytoplasm. glycerol-1-phosphate phosphohydrolase, encoded by YIL053W [Seq_4348] or YIL053W [Seq_538]. NOTES: added after the Biolog update (PR #149); glycerol 1-phosphate_P Source
- H+ [extracellular] + O-phosphonatooxy-D-serine(2-) [extracellular] ⇌ H+ [cytoplasm] + O-phosphonatooxy-D-serine(2-) [cytoplasm]. D-O-Phosphoserine transport in/out via proton symport, no gene assigned. NOTES: added after the Biolog update (PR #149); seed:rxn05639;O-phosphonatooxy-D-serine(2-)_P Source
- H2O + O-phosphonatooxy-D-serine(2-) ⇌ phosphate + D-Serine in the cytoplasm. D-O-Phosphoserine phosphohydrolase (EC 3.1.3.3), no gene assigned. NOTES: added after the Biolog update (PR #149); rhea:24873;O-phosphonatooxy-D-serine(2-)_P Source
- H+ [extracellular] + Ala-Glu [extracellular] ⇌ H+ [cytoplasm] + Ala-Glu [cytoplasm]. L-alanyl-L-glutamate transport in via proton symport, encoded by YKR093W [Seq_1096] or YKR093W [Seq_1267] or YJR152W [Seq_1784] or YKR093W [Seq_2862] or YKR093W [Seq_3578] or YJR152W [Seq_5359]. NOTES: added after the Biolog update (PR #149); rhea:35131;Ala-Glu_N Source
- H+ [cytoplasm] + Ala-Glu [cytoplasm] ⇌ H+ [vacuole] + Ala-Glu [vacuole]. L-alanyl-L-glutamate transport in via proton symport, no gene assigned. NOTES: added after the Biolog update (PR #149); rhea:35131;Ala-Glu_N Source
- H2O + Ala-Glu → L-glutamate + L-alanine in the vacuole. L-alanyl-gamma-L-glutamate peptidase (EC 3.4.13.18), no gene assigned. NOTES: added after the Biolog update (PR #149); rhea:29335;Ala-Glu_N Source
- H+ [vacuole] + L-glutamate [vacuole] → H+ [cytoplasm] + L-glutamate [cytoplasm]. L-glutamate transport, encoded by YBL089W [Seq_629]. PMID 11274162.
- H+ [extracellular] + L-cysteate [extracellular] ⇌ H+ [cytoplasm] + L-cysteate [cytoplasm]. L-Cysteate transport via proton symport, no gene assigned. NOTES: added after the Biolog update (PR #149); seed:rxn12602;L-cysteate_S Source
- H2O + L-cysteate → ammonium + pyruvate + sulphite in the cytoplasm. L-cysteate bisulfite-lyase (deaminating) (EC 4.4.1.25), no gene assigned. NOTES: added after the Biolog update (PR #149); rhea:13441;L-cysteate_S Source
- H2O + L-cysteate → ammonium + H+ + pyruvate + sulphite in the cytoplasm. L-cysteate bisulfite-lyase (deaminating) (EC 4.4.1.25), encoded by Lachancea_cidri@Seq_4661 [Seq_3300].
- H+ [extracellular] + 2-hydroxyethane-1-sulfonate [extracellular] ⇌ H+ [cytoplasm] + 2-hydroxyethane-1-sulfonate [cytoplasm]. 2-Hydroxyethanesulfonate transport via proton symport, no gene assigned. NOTES: added after the Biolog update (PR #149); seed:rxn12535;2-hydroxyethane-1-sulfonate_S Source
- FMNH2 + oxygen + 2-hydroxyethane-1-sulfonate → FMN + glycolaldehyde + H+ + H2O + sulphite in the cytoplasm. FMNH2-dependent alkanesulfonate monooxygenase (EC 1.14.14.5), no gene assigned. NOTES: added after the Biolog update (PR #149); rhea:29715;2-hydroxyethane-1-sulfonate_S Source